# wnt3a
Organism: Xenopus tropicalis

Receptors in cell-cell communication lists:
- app: listed by ConnectomeDB2025; inferred from the human pair; PMID 34515635
- fzd1: listed by ConnectomeDB2025; inferred from the human pair; PMID 10557084, 25605717, 28733458
- fzd10: listed by ConnectomeDB2025; inferred from the human pair; PMID 24599775, 28733458
- fzd2: listed by ConnectomeDB2025; inferred from the human pair; PMID 19910923, 25605717, 28733458
- fzd3: listed by ConnectomeDB2025; inferred from the human pair; PMID 18212053
- fzd4: listed by ConnectomeDB2025; inferred from the human pair; PMID 25605717, 27458145, 28733458, 30304675
- fzd5: listed by ConnectomeDB2025; inferred from the human pair; PMID 22753465, 25605717, 28733458, 37014927
- fzd6: listed by ConnectomeDB2025; inferred from the human pair; PMID 21128903, 21665003, 24873871, 30594556
- fzd7 (Frizzled-7): listed by ConnectomeDB2025; inferred from the human pair; PMID 25605717, 28733458
- fzd8: listed by ConnectomeDB2025; inferred from the human pair; PMID 20093360, 22303445, 25605717, 30304675
- gpc3: listed by ConnectomeDB2025; inferred from the human pair; PMID 30963603
- gpc5: listed by ConnectomeDB2025; inferred from the human pair; PMID 27157618
- lgr5 (Leucine-rich repeat-containing G protein-coupled receptor 5): listed by ConnectomeDB2025; inferred from the human pair; PMID 22473993
- lrp5: listed by ConnectomeDB2025; inferred from the human pair; PMID 11336703
- lrp6: listed by ConnectomeDB2025; inferred from the human pair; PMID 12897152, 20093360, 20713706, 30594556, 33545636
- ptk7: listed by ConnectomeDB2025; PMID 21772251, 28420671
- ryk: listed by ConnectomeDB2025; inferred from the human pair; PMID 15454084